Reaction: D-tagatose 1,6-bisphosphate D-glyceraldehyde-3-phosphate-lyase (glycerone-phosphate-forming)
KEGG reaction R01069

Equation:
D-Tagatose 1,6-bisphosphate <=> Glycerone phosphate + D-Glyceraldehyde 3-phosphate

Compounds:
* Glycerone phosphate (C00111, C3H7O6P)
* D-Glyceraldehyde 3-phosphate (C00118, C3H7O6P)
* D-Tagatose 1,6-bisphosphate (C03785, C6H14O12P2)

Substrate-product pairs:
* Glycerone phosphate / D-Tagatose 1,6-bisphosphate (RC00438)
* D-Glyceraldehyde 3-phosphate / D-Tagatose 1,6-bisphosphate (RC00439)

Pathways:
* Galactose metabolism (map00052)
* Metabolic pathways (map01100)

Enzymes:
* tagatose-bisphosphate aldolase (EC 4.1.2.40)

Orthologs:
* tagatose 1,6-diphosphate aldolase (lacD, K01635)
* tagatose 1,6-diphosphate aldolase GatY/KbaY (gatY-kbaY, K08302): E. coli gatY, kbaY
* D-tagatose-1,6-bisphosphate aldolase subunit GatZ/KbaZ (gatZ-kbaZ, K16371): E. coli gatZ, kbaZ

Cross-references:
* RHEA: 22951
